Ccrl2: innate immunity interactions
Curated in InnateDB. Organism: Mus musculus.

- Ccrl2 interacts with Ccl2 (physical association; Ccl2 dna). competition binding, kidney cell line, PMID 12885941
- Ccrl2 interacts with Cebpd (physical association; Ccrl2 dna). chromatin immunoprecipitation array, macrophage, bone marrow, PMID 19270711